DNAJA3: pathway-derived functional interactions
Reactome functional interaction network. Organism: Homo sapiens.

DNAJA3 is acted on by [activation] NGF, NTRK1.
DNAJA3 is acted on by [expression control] TAF1.